Organism: Teredinibacter turnerae (strain ATCC 39867 / T7901)

Sub-pathway: D-ribose 5-phosphate from D-ribulose 5-phosphate (non-oxidative stage)
Step 1 of 1: Ribose-5-phosphate isomerase A, gene rpiA (TERTU_0392), UniProt C5BMC8, EC 5.3.1.6
  aldehydo-D-ribose 5-phosphate = D-ribulose 5-phosphate [RHEA:14657]
  Evidence for the pathway: by sequence model

Sub-pathway: D-glyceraldehyde 3-phosphate and beta-D-fructose 6-phosphate from D-ribose 5-phosphate and D-xylulose 5-phosphate (non-oxidative stage)
Step 2 of 3: Transaldolase, gene tal (TERTU_2586), UniProt C5BLR8, EC 2.2.1.2
  D-sedoheptulose 7-phosphate + D-glyceraldehyde 3-phosphate = D-erythrose 4-phosphate + beta-D-fructose 6-phosphate [RHEA:17053]
  Location: Cytoplasm
  Function: Transaldolase involved in the non-oxidative phase in the pentose phosphate pathway. Catalyzes the reversible conversion of sedoheptulose-7-phosphate and D-glyceraldehyde 3-phosphate into erythrose-4-phosphate and beta-D-fructose 6-phosphate. Transaldolase is important for the balance of metabolites in the pentose-phosphate pathway.
  Evidence for the pathway: by sequence model

Pathway: pentose phosphate pathway (carbohydrate degradation) in Teredinibacter turnerae (strain ATCC 39867 / T7901).
